Organism: Acremonium sp. IMB18-086
Core enzymes: NRPS

Genes, in cluster order
- orf1 (UFP63451.1): ABC transporter Orf1
- aptA (UFP63452.1): 2OG-Fe(II)-dependent dioxygenase AptA
- orf2 (UFP63453.1): hypothetical protein Orf2
- aptB (UFP63454.1): nonribosomal peptide synthetase AptB

References: PMID 34781681, doi:10.1021/acs.jnatprod.1c00834

The cluster makes acremopeptaibols (FunBGCs FBGC00177).